1-[4-[[2-(2-amino-5-pyrimidinyl)-7-methyl-4-(4-morpholinyl)-6-thieno[3,2-d]pyrimidinyl]methyl]-1-piperazinyl]-2-hydroxy-1-propanone
Type: chemical
Organism: Homo sapiens
Identifier: CHEBI:93753

Targets:
1-[4-[[2-(2-amino-5-pyrimidinyl)-7-methyl-4-(4-morpholinyl)-6-thieno[3,2-d]pyrimidinyl]methyl]-1-piperazinyl]-2-hydroxy-1-propanone (chemical) down-regulates MTOR by chemical inhibition. Other
1-[4-[[2-(2-amino-5-pyrimidinyl)-7-methyl-4-(4-morpholinyl)-6-thieno[3,2-d]pyrimidinyl]methyl]-1-piperazinyl]-2-hydroxy-1-propanone (chemical) down-regulates PI3K (complex) by chemical inhibition. Other
1-[4-[[2-(2-amino-5-pyrimidinyl)-7-methyl-4-(4-morpholinyl)-6-thieno[3,2-d]pyrimidinyl]methyl]-1-piperazinyl]-2-hydroxy-1-propanone (chemical) down-regulates PIK3CA by chemical inhibition. Other
1-[4-[[2-(2-amino-5-pyrimidinyl)-7-methyl-4-(4-morpholinyl)-6-thieno[3,2-d]pyrimidinyl]methyl]-1-piperazinyl]-2-hydroxy-1-propanone (chemical) down-regulates PIK3CB by chemical inhibition. Other
1-[4-[[2-(2-amino-5-pyrimidinyl)-7-methyl-4-(4-morpholinyl)-6-thieno[3,2-d]pyrimidinyl]methyl]-1-piperazinyl]-2-hydroxy-1-propanone (chemical) down-regulates PIK3CD by chemical inhibition. Other
1-[4-[[2-(2-amino-5-pyrimidinyl)-7-methyl-4-(4-morpholinyl)-6-thieno[3,2-d]pyrimidinyl]methyl]-1-piperazinyl]-2-hydroxy-1-propanone (chemical) down-regulates PIK3CG by chemical inhibition. Other